Pathway: 7,8-dihydroneopterin triphosphate biosynthesis
Organism: Desulfovibrio desulfuricans (strain ATCC 27774 / DSM 6949 / MB)

Class: Cofactor biosynthesis

Sub-pathway: 7,8-dihydroneopterin triphosphate from GTP
Step 1 of 1: GTP cyclohydrolase FolE2, gene folE2 (Ddes_1766), UniProt B8J1Q5, EC 3.5.4.16
  GTP + H2O = 7,8-dihydroneopterin 3'-triphosphate + formate + H(+) [RHEA:17473]
  Evidence for the pathway: by sequence model
